Possible Homo sapiens genes, matched automatically to the figure's text: RAC1, GAS6, AXL

Caption: GAS6-AXL signaling induces actin remodeling that drives membrane ruffling, macropinocytosis, FA disassembly, and cancer-cell invasion. Upon GAS6 binding, AXL activates RAS and associates with two regulatory subunits of PI3K, p85-α and p85-β, that induce PI3K and RAC1. This triggers membrane ruffling, PRs and CDRs, that drives internalization of GAS6-AXL complexes via macropinocytosis. Macropinocytic uptake of extracellular proteins improves growth of cancer cells in a nutrient-poor environment. In parallel, GAS6-induced CDRs contribute to the disassembly of FAs through recruitment of their components, thus preparing cells for mesenchymal migration. Altogether, activation of AXL-PI3K-RAC1 signaling induces cancer-cell invasion.
Paper: The GAS6-AXL signaling pathway triggers actin remodeling that drives membrane ruffling, macropinocytosis, and cancer-cell invasion. Daria Zdżalik-Bielecka, et al. Proc Natl Acad Sci U S A. 2021 Jul 13;118(28):e2024596118. PMC8285903, F8
Pathway figure: GAS6-AXL signaling pathway triggers actin remodeling that drives membrane ruffling, macropinocytosis, and cancer-cell invasion
